One subsystem of Pseudomonas aeruginosa UCBPP-PA14 (BioModels MODEL2106110001), a genome-scale metabolic model of Pseudomonas aeruginosa UCBPP-PA14: 6 reactions and 6 genes.

1. Thiamine kinase, EC 2.7.1.89
   ATP + Thiamin <-> ADP + Thiamine phosphate  (cytosol)
   Genes: rbsK

2. Thiamine-phosphate diphosphorylase, EC 2.5.1.3
   H+ + 4-Methyl-5--2-phosphoethyl-thiazole + 4-Amino-2-methyl-5-diphosphomethylpyrimidine <-> PPi + Thiamine phosphate  (cytosol)
   Genes: mutT or thiE

3. Thiamine-phosphate kinase, EC 2.7.4.16
   ATP + Thiamine phosphate <-> ADP + TPP  (cytosol)
   Genes: thiL

4. 4-amino-5-hydroxymethyl-2-methylpyrimidine synthetase
   H2O + AIR <-> 0.5 O2 + Phosphate + 2 H+ + Glycolaldehyde + Toxopyrimidine  (cytosol)
   Genes: thiC

5. Hydroxymethylpyrimidine kinase (ATP), EC 2.7.1.49
   ATP + Toxopyrimidine <-> ADP + 4-Amino-5-phosphomethyl-2-methylpyrimidine  (cytosol)
   Genes: thiD

6. Phosphomethylpyrimidine kinase, EC 2.7.4.7
   ATP + 4-Amino-5-phosphomethyl-2-methylpyrimidine <-> ADP + 4-Amino-2-methyl-5-diphosphomethylpyrimidine  (cytosol)
   Genes: thiD

Genes: mutT, thiE, rbsK, thiD, thiL, thiC

Subsystem: Thiamine metabolism